Reaction: diphosphate + gamma-himachalene = (2E,6E)-farnesyl diphosphate
Mass and charge balanced.
Compounds:
- diphosphate (MNXM11; chebi:33019), HO7P2, charge -3, SMILES [H]OP(=O)([O-])OP(=O)([O-])[O-]
- gamma-himachalene (MNXM6273; chebi:49224), C15H24, charge 0, SMILES CC1=CC2C(CC1)C(C)=CCCC2(C)C
- (2E,6E)-farnesyl diphosphate (MNXM1363833; chebi:175763), C15H25O7P2, charge -3, SMILES CC(C)=CCC/C(C)=C/CC/C(C)=C/COP(=O)([O-])OP(=O)([O-])[O-]

The same reaction in each source database:
- MetaCyc: (2E,6E)-farnesyl diphosphate => gamma-himachalene + diphosphate
- Rhea: (2E,6E)-farnesyl diphosphate = gamma-himachalene + diphosphate
- ModelSEED: Farnesyldiphosphate = PPi + H+ + gamma-himachalene

Names: RXN-8545.c; gamma-humulene synthase
EC numbers: 4.2.3; 4.2.3.-; 4.2.3.56 (gamma-humulene synthase)
Source identifiers: MetaCyc RXN-8545, Rhea 25472, ModelSEED rxn24998
MetaNetX MNXR122372
